Regulation of LRRK2 activity by TRIM1 (Human)
Organism: Homo sapiens
Type: Gene Ontology causal activity model
Gene products: LRRK2, MID2, RAB10, RAB29

Steps, upstream to downstream:
1. kinase activator activity, enabled by RAB29 [PMID 29212815]
   input: LRRK2 [PMID 38127736]
   occurs in: cytoplasm [PMID 24788816]
   part of: regulation of motile cilium assembly [PMID 26021297]
   directly positively regulates (+) step 3 (LRRK2 protein serine/threonine kinase activity) [PMID 29212815]

2. ubiquitin protein ligase activity, enabled by MID2 [PMID 35266954]
   input: LRRK2 [PMID 35266954]
   occurs in: microtubule [PMID 10400986]
   part of: protein K48-linked ubiquitination (part of protein localization to microtubule) [PMID 35266954]
   directly negatively regulates (-) step 3 (LRRK2 protein serine/threonine kinase activity) [PMID 35266954]

3. protein serine/threonine kinase activity, enabled by LRRK2 [PMID 21048939, PMID 27830463]
   input: RAB10 [PMID 29125462]
   occurs in: cytoplasm [PMID 16321986]
   part of: negative regulation of motile cilium assembly [PMID 30398148]
   directly positively regulates (+) step 4 (RAB10 G protein activity) [PMID 21048939, PMID 27830463]

4. G protein activity, enabled by RAB10 [GO_REF:0000003]
   occurs in: endosome membrane [PMID 32344433]
   part of: negative regulation of motile cilium assembly [PMID 30398148]